ModelSEED biochemistry: reactions without an EC number (Primary Database) (part 99 of 108)

21104 reactions.

NH3 + 4-Aminobutanal => H2O + 4-iminobutan-1-amine
  unnamed reaction, rxn58536; MetaCyc RXN-21436
NADP + 11beta-hydroxy-5alpha-androstanedione <=> NADPH + H+ + 4-Androsten-11beta-ol-3,17-dione
  unnamed reaction, rxn58540; MetaCyc RXN-22007
3 NADH + 3 O2 + 2 H+ + 4,4-Dimethyl-5alpha-cholesta-8-en-3beta-ol => 4 H2O + 3 NAD + 4beta-carboxy-4alpha-methyl-5alpha-cholesta-8-en-3beta-ol
  unnamed reaction, rxn58541; MetaCyc RXN-20123
3 NADH + 3 O2 + 2 H+ + 4,4-Dimethyl-5alpha-cholest-7-en-3beta-ol => 4 H2O + 3 NAD + 3beta-hydroxy-4alpha-methyl-5alpha-cholest-7-ene-4beta-carboxylate
  unnamed reaction, rxn58544; MetaCyc RXN-20099
H2O + H+ + Oxamyl => CO2 + Methanamine + (2Z)-2-(hydroxyimino)-N,N-dimethyl-2-(methylsulfanyl)acetamide
  unnamed reaction, rxn58545; MetaCyc RXN-22495
Formate + 2 Oxidized-ferredoxins <=> CO2 + H+ + 2 Reduced-ferredoxins
  unnamed reaction, rxn58547; MetaCyc RXN0-3281
Sphingoids + VERY-LONG-CHAIN-FATTY-ACYL-COA <=> CoA + H+ + a very-long-chain ceramide
  unnamed reaction, rxn58548; MetaCyc RXN-20364
H+ + 3,6-dihydroxypicolinate => CO2 + 2,5-Dihydroxypyridine
  unnamed reaction, rxn58550; MetaCyc RXN-20885
Lauroyl-CoA + sucrose mono-4-isovalerate <=> CoA + sucrose-3-lauroyl-4-isovalerate
  sucrose-4-isovalerate-4-lauroyltransferase, rxn58553; dG'0 0.2 +/- 0.6 kcal/mol (eQuilibrator); MetaCyc RXN18C3-33
(5S,7E,9E,11Z,13E,15S)-15-hydroperoxy-5-hydroxyicosa-7,9,11,13-tetraenoate => LXB4
  unnamed reaction, rxn58557; MetaCyc RXN66-492
H2O + Triacylglycerols <=> H+ + Diacylglycerides + Fatty-Acids
  unnamed reaction, rxn58558; MetaCyc RXN-21399; not balanced as written (MI:C:-2/O:-2/R:1|CI:1)
2 O2 + 6-Deoxotyphasterol + 2 Reduced flavin <=> 3 H2O + 2 H+ + 2 Flavin + Typhasterol
  unnamed reaction, rxn58559; MetaCyc RXN-22831
H2O + Angiotonin <=> L-Aspartate + Angiotensin III
  unnamed reaction, rxn58560; dG'0 -1.8 +/- 0.7 kcal/mol (eQuilibrator); MetaCyc RXN-21987
H2O + an adenosylcobamide <=> H+ + Adenosyl cobinamide phosphate + a cobamide lower ligand ribotide
  unnamed reaction, rxn58564; MetaCyc RXN-22475; not balanced as written (CPDFORMERROR)
H2O + a [protein] C-terminal L-alaninyl-thia-L-glutamate <=> a [protein] C-terminal L-alanine + 3-thia-L-glutamate
  unnamed reaction, rxn58566; MetaCyc RXN-22985
NADPH + H+ + trans-tetratriaconta-2-enoyl-CoA => NADP + tetratriacontanoyl-CoA
  unnamed reaction, rxn58567; dG'0 -15.5 +/- 0.4 kcal/mol (eQuilibrator); MetaCyc RXN-20347
UDP-glucose + (Z)-4-hydroxy-3-methylbut-2-enenitrile <=> UDP + H+ + osmaronin
  unnamed reaction, rxn58568; dG'0 -3.0 +/- 0.6 kcal/mol (eQuilibrator); MetaCyc RXN-20861
O2 + Cholesterol + Reduced flavin <=> H2O + H+ + 22beta-Hydroxycholesterol + Flavin
  unnamed reaction, rxn58569; MetaCyc RXN-22820, RXN18C3-235
3 O2 + 5 H+ + Cycloartenol + 6 FERROCYTOCHROME-B5 <=> 4 H2O + 6 FERRICYTOCHROME-B5 + (3beta,9beta)-4alpha-demethyl-4alpha-carboxy-9,19-cyclolanost-24-en-3-ol
  unnamed reaction, rxn58570; MetaCyc RXN-21829
H2O + Chlorbromuron => CO2 + N,O-dimethylhydroxylamine + 4-bromo-3-chloroaniline
  unnamed reaction, rxn58571; MetaCyc RXN-21372
UDP-D-galacto-1,4-furanose + alpha-D-Galactosyl-diphosphoundecaprenol <=> UDP + H+ + beta-D-Galf-(1->3)-alpha-D-Gal-PP-Und
  unnamed reaction, rxn58575; dG'0 -2.1 +/- 0.5 kcal/mol (eQuilibrator); MetaCyc RXN-21971
UDP-glucose + a 27-hydroxy steroid <=> UDP + H+ + a sterol 27-beta-D-glucoside
  unnamed reaction, rxn58579; dG'0 -3.0 +/- 0.6 kcal/mol (eQuilibrator); MetaCyc RXN-22458
H2O + a [28S-rRNA] containing guanosine-adenosine pair <=> H+ + a [28S-rRNA]-3'-adenosine-3'-phosphate + a 5'-hydroxy-guanosine-3'-[28S-rRNA]
  unnamed reaction, rxn58581; MetaCyc 3.1.27.10-RXN
3 NADPH + 3 O2 + L-Aspartate + H+ => 4 H2O + 3 NADP + 2-nitrobutanedioate
  unnamed reaction, rxn58582; MetaCyc RXN-22528
2 O2 + 2 2-Oxoglutarate + Protein-N-omega-dimethyl-arginine <=> 2 CO2 + 2 Succinate + 2 Formaldehyde + Protein-L-Arginines
  unnamed reaction, rxn58583; MetaCyc RXN-20597
H2O + Damaged-DNA-Pyrimidine <=> H+ + 3-terminal-unsaturated-sugars + 5-Phospho-terminated-DNAs + Modified-Bases
  unnamed reaction, rxn58585; MetaCyc RXN0-2601; not balanced as written (CPDFORMERROR)
NADH + O2 + H+ + (2S)-hydroxy-all-trans-beta-carotene => H2O + NAD + (2R,2'R)-beta-carotene-2,2'-diol
  unnamed reaction, rxn58586; MetaCyc RXN-20331
a [28S-rRNA] containing guanosine-adenosine pair <=> a [28S-rRNA]-3'-adenosine-2',3'-cyclophosphate + a 5'-hydroxy-guanosine-3'-[28S-rRNA]
  unnamed reaction, rxn58587; MetaCyc RXN-20032
CMP-KDO + lipid IVA (P. putida) => CMP + H+ + alpha-Kdo-(2->6)-lipid IVA (P. putida)
  unnamed reaction, rxn58588; MetaCyc RXN-20790
Isobutyryl-CoA + sucrose-2-(2-methyl)butyryl-4-(2-methyl)butyryl-3-(5-methyl)hexanoate <=> CoA + sucrose-2-(2-methyl)butyryl-4-(2-methyl)butyryl-3-(4-methyl)hexanoyl-6-isobutyrate
  unnamed reaction, rxn58591; dG'0 -1.3 +/- 0.6 kcal/mol (eQuilibrator); MetaCyc RXN18C3-111
H2O + O2 + Tryptophol => H2O2 + indole-3-glycol
  unnamed reaction, rxn58593; MetaCyc RXN-5423
O2 + 2 H+ + Isoproturon + 2 Reduced-ferredoxins <=> H2O + Formaldehyde + 2 Oxidized-ferredoxins + 1-methyl-3-[4-(propan-2-yl)phenyl]urea
  unnamed reaction, rxn58594; MetaCyc RXN-21354
H2O + O2 + 3-Chlorocatechol => 3 H+ + Cl- + (2Z,4E)-2-hydroxyhexa-2,4-dienedioate
  unnamed reaction, rxn58596; MetaCyc RXN-19956
3-phosphoadenylylsulfate + Dermatan-Sulfate <=> Adenosine 3-5-bisphosphate + H+ + Dermatan-NAcGal-46-disulfates
  unnamed reaction, rxn58597; MetaCyc RXN-7953; not balanced as written (MI:O:3/S:1)
Homocysteine + Co-Methyl-Co-5-hydroxybenzimidazolylcob(I)amide <=> L-Methionine + H+ + 5-Hydroxybenzimidazolylcobamide
  unnamed reaction, rxn58598; MetaCyc RXN-21955; not balanced as written (MI:-:1)
2 O2 + 6-Deoxocastasterone + 2 Reduced flavin <=> 3 H2O + 2 H+ + 2 Flavin + Castasterone
  unnamed reaction, rxn58599; MetaCyc RXN-22828
4-amino-4,6-dideoxy-D-mannose + FORMYL-THF-GLU-N <=> H+ + THF-GLU-N + GDP-N-formyl-alpha-D-perosamine
  unnamed reaction, rxn58600; MetaCyc RXN-22422
O2 + H+ + Cl- + FADH2 + (+)-premalbrancheamide => 2 H2O + FAD + (+)-malbrancheamide B
  unnamed reaction, rxn58602; MetaCyc RXN-22943
H2O + O2 + N-(1-deoxy-D-fructos-1-yl)-6-aminohexanoate => H2O2 + H+ + 6-Oxohexanoate + (1-deoxy-D-fructos-1-yl)amine
  unnamed reaction, rxn58604; MetaCyc RXN-22795
prochaxamycin => H2O + H+ + 3-demethylchaxamycin B
  unnamed reaction, rxn58606; MetaCyc RXN-20293
O2 + Docosahexaenoic acid => (11S)-HpDHA
  unnamed reaction, rxn58607; MetaCyc RXN-23505
NADP + H+ + 2 Fe2-siderophores <=> NADPH + 2 Cytochromes-CL-Red
  unnamed reaction, rxn58608; MetaCyc RXN-20767
ATP + Donor-H2 + Persulfurated-L-cysteine-desulfurases + tRNA-uridine34 <=> PPi + AMP + H+ + Acceptor + L-Cysteine-Desulfurases + tRNA-2-thiouridine34
  unnamed reaction, rxn58609; MetaCyc RXN0-2023; not balanced as written (CPDFORMERROR)
Deoxycholate + NAD-P-OR-NOP <=> H+ + NADH-P-OR-NOP + 12alpha-hydroxy-3-oxo-5beta-cholan-24-oate
  unnamed reaction, rxn58612; MetaCyc RXN-21337
UDP-D-galactopyranose + beta-D-Gal-(1->3)-alpha-D-GalNAc-diphospho-ditrans,octacis-undecaprenol <=> UDP + H+ + alpha-D-Gal-(1->4)-beta-D-Gal-(1->3)-alpha-D-GalNAc-diphospho-ditrans,octacis-undecaprenol
  unnamed reaction, rxn58614; dG'0 -1.5 +/- 0.5 kcal/mol (eQuilibrator); MetaCyc RXN-21939
H+ + H2S + sulfanylarsonate => H2O + [dihydroxy(sulfanylidene)-lambda5-arsanyl]sulfanide
  unnamed reaction, rxn58616; MetaCyc RXN-22404
2 O2 + ABEE + Donor-H2 <=> 2 H2O + 4-Nitrobenzoic acid + Acceptor
  unnamed reaction, rxn58617; MetaCyc RXN-20202; not balanced as written (CPDFORMERROR)
NAD + (S)-pantoate <=> NADH + H+ + 2-Dehydropantoate
  unnamed reaction, rxn58619; dG'0 7.0 +/- 0.7 kcal/mol (eQuilibrator); MetaCyc RXN-22913
D-Xylulose5-phosphate + Rifamycin S <=> H+ + Glyceraldehyde3-phosphate + rifamycin L
  unnamed reaction, rxn58623; MetaCyc RXN-20244
NAD + Prostaglandin E3 <=> NADH + H+ + 15-dehydro-prostaglandin E3
  unnamed reaction, rxn58626; dG'0 6.4 +/- 0.3 kcal/mol (eQuilibrator); MetaCyc RXN-23487
precolibactin 1491 => 2 H2O + 2 H+ + precolibactin 16a + 2 N-myristoyl-D-asparagine
  unnamed reaction, rxn58627; MetaCyc RXN-21103
2 H+ + 2-methylmercaptoethanol + 2 Reduced-ferredoxins <=> H2O + MTTL + Ethylene + 2 Oxidized-ferredoxins
  unnamed reaction, rxn58632; MetaCyc RXN-21320
dTDP-3-deoxy-3-formamido-alpha-D-fucose + beta-D-Man-(1->3)-beta-D-Glc-(1->3)-alpha-D-GlcNAc-PP-Und <=> H+ + dTDP + alpha-D-Fuc3NFo-(1->3)-beta-D-Man-(1->3)-beta-D-Glc-(1->3)-alpha-D-GlcNAc-PP-undecaprenol
  unnamed reaction, rxn58633; dG'0 -4.0 +/- 0.7 kcal/mol (eQuilibrator); MetaCyc RXN-21923
O2 + Reduced flavin + cytoglobosin D <=> 2 H2O + H+ + Flavin + chaetoglobosin J
  cytoglobosin D oxidase, rxn58634; MetaCyc RXN-16183
2 O2 + 20-OH-LTB4 + 2 Reduced flavin <=> 3 H2O + 3 H+ + 20-COOH-LTB4 + 2 Flavin
  unnamed reaction, rxn58636; MetaCyc RXN-23440
3 NADPH + 4 H+ + roxarsone (V) => 2 H2O + 3 NADP + (3-amino-4-hydroxyphenyl)arsonate
  unnamed reaction, rxn58637; MetaCyc RXN-22367
O2 + Geranylhy droquinone + Reduced flavin <=> H2O + H+ + Flavin + 3''-Hydroxy-geranylhydroquinone
  unnamed reaction, rxn58638; MetaCyc RXN-8922
H2O + beta-D-galactosyl-(1<->1')-N-hexadecanoylsphingosine <=> Galactose + sphing-4-enine-16-ceramide
  unnamed reaction, rxn58639; dG'0 -1.4 +/- 0.6 kcal/mol (eQuilibrator); MetaCyc RXN-22896
3 O2 + 3 Reduced flavin + 4alpha,14alpha-dimethyl-cholesta-8-enol <=> 4 H2O + Formate + 4 H+ + 3 Flavin + 4alpha-methyl-cholesta-8,14-dienol
  unnamed reaction, rxn58640; MetaCyc RXN-20438
3-phosphoadenylylsulfate + chondroitin-[core protein] <=> Adenosine 3-5-bisphosphate + H+ + Chondroitin-GalNAc-6S
  unnamed reaction, rxn58641; MetaCyc CHONDROITIN-6-SULFOTRANSFERASE-RXN; not balanced as written (MI:H:-1/O:3/S:1|CI:-1)
H2O + 9-HOTrE => 2 GSH + 9(S)-HPOT
  unnamed reaction, rxn58642; MetaCyc RXN-23469; not balanced as written (MI:C:-20/H:-30/N:-6/O:-12/S:-2|CI:2)
2 PPi + AMP + H+ + microcin C intermediate 4 => H2O + 2 ATP + microcin C precursor peptide (MccA)
  unnamed reaction, rxn58643; MetaCyc RXN-23328
H2O + N-acetylglucosamine--N-acetylmuramoyl-(tetrapeptide) diphospho-undecaprenol dimer with D,D cross-link (S. aureus) <=> Peptidoglycan-With-Cle-Pentagly-Bridges + a nascent peptidoglycan (S. aureus)
  unnamed reaction, rxn58644; MetaCyc 3.4.24.75-RXN
H2O + 1-methyl-2-oxoimidazolidine-4-carboxylate => (2S)-2-(carboxyamino)-3-(methylamino)propanoate
  unnamed reaction, rxn58646; MetaCyc RXN-21303
dTDP-3-acetamido-3,6-dideoxy-alpha-D-glucopyranose + beta-D-Ribf-(1->4)-beta-D-Gal-(1->3)-alpha-D-GalNAc-diphospho-ditrans,octacis-undecaprenol <=> H+ + dTDP + beta-D-Qui3NAc-(1->3)-beta-D-Ribf-(1->4)-beta-D-Gal-(1->3)-alpha-D-GalNAc-PP-Und
  unnamed reaction, rxn58648; dG'0 -4.0 +/- 0.7 kcal/mol (eQuilibrator); MetaCyc RXN-21906
2 O2 + 2 2-Oxoglutarate + Protein N6,N6-dimethyl-L-lysine <=> 2 CO2 + 2 Succinate + 2 Formaldehyde + BCCP-monomers
  unnamed reaction, rxn58649; MetaCyc RXN-13186, RXN-20641
O2 + 2 Methylarsonite <=> 2 H+ + 2 Methylarsonate
  unnamed reaction, rxn58650; dG'0 -4.0 +/- 2.1 kcal/mol (dGPredictor); MetaCyc RXN-22337
3 O2 + 5 H+ + 6 FERROCYTOCHROME-B5 + (24E)-24-ethylidenelophenol <=> 4 H2O + 6 FERRICYTOCHROME-B5 + (24E)-4alpha-carboxy-stigmasta-7,24(241)-dien-3beta-ol
  unnamed reaction, rxn58654; MetaCyc RXN-22203
Acetyl-CoA + gamma-butyrobetaine <=> Acetate + gamma-butyrobetainyl-CoA
  unnamed reaction, rxn58655; dG'0 1.0 +/- 0.4 kcal/mol (eQuilibrator); MetaCyc RXN-22878
O2 + Donor-H2 + O-(S-4-amino-L-phenylalanylpantetheine-4'-phosphoryl)serine residue <=> H2O + Acceptor + O-(S-(2R)-2-(4-aminophenyl)-L-serylpantetheine-4'-phosphoryl)serine residue
  unnamed reaction, rxn58658; MetaCyc RXN-20196; not balanced as written (CPDFORMERROR)
NAD + Prostaglandin F1alpha <=> NADH + H+ + 15-oxoprostaglandin F1alpha
  unnamed reaction, rxn58660; dG'0 6.4 +/- 0.3 kcal/mol (eQuilibrator); MetaCyc RXN-23451
L-Glutamate + GTP + oxidized coenzyme F420-6 <=> Phosphate + GDP + H+ + oxidized coenzyme F420-7
  unnamed reaction, rxn58661; dG'0 -5.4 +/- 0.7 kcal/mol (eQuilibrator); MetaCyc RXN-20714
ATP + L-Phenylalanine + 7-carboxymellein <=> ADP + Phosphate + H+ + ochratoxin B
  unnamed reaction, rxn58663; MetaCyc RXN-21100
CMP-N-acetylneuraminate + aNeuAc-23-bGal-13-bGlcNAC-R <=> CMP + H+ + an N-acetyl-alpha-neuraminyl-(2->3)-beta-D-galactosyl-(1->3)-[N-acetyl-alpha-neuraminyl-(2->6)]-N-acetyl-beta-D-glucosaminyl-R
  unnamed reaction, rxn58664; MetaCyc RXN-21285
UDP-glucose + alpha-D-GalNAc-(1->3)-alpha-D-GlcNAc-PP-Und <=> UDP + H+ + alpha-D-Glc-(1->4)-alpha-D-GalNAc-(1->3)-alpha-D-GlcNAc-PP-undecaprenol
  unnamed reaction, rxn58666; dG'0 -1.4 +/- 0.6 kcal/mol (eQuilibrator); MetaCyc RXN-21890
Putrescine + Cadaverine <=> NH3 + N-(4-aminobutyl)-cadaverine
  unnamed reaction, rxn58670; MetaCyc RXN-21438
H2O + dTDP-D-beta-fucofuranose + [beta-D-Fucf-(1->3)-beta-6DManHep-(1->3)]n-alpha-D-GlcNAc-PP-undecaprenol <=> 2 H+ + dTDP + alpha-D-Fucf-(1->3)-[beta-D-Fucf-(1->3)-beta-6DManHep-(1->3)]n-alpha-D-GlcNAc-PP-undecaprenol
  unnamed reaction, rxn58671; MetaCyc RXN-22309; not balanced as written (CI:1)
(D-Hiv-D-Val-L-Lac-L-Val)3-[thioesterase domain] <=> valinomycin + a terminal thioesterase domain
  unnamed reaction, rxn58673; MetaCyc RXN-22840
Acceptor + 6-deoxo-28-nortyphasterol <=> Donor-H2 + 3-dehydro-6-deoxo-28-norteasterone
  unnamed reaction, rxn58674; MetaCyc RXN-22862; not balanced as written (CPDFORMERROR)
3 O2 + Ferruginol + 3 Reduced flavin <=> 4 H2O + 4 H+ + Pisiferic acid + 3 Flavin
  unnamed reaction, rxn58676; MetaCyc RXN-21385
GSH + Acceptor + L-Cysteine-Desulfurases <=> Donor-H2 + S-(S-glutathionyl)-L-cysteine residue
  unnamed reaction, rxn58677; MetaCyc RXN-20697; not balanced as written (CPDFORMERROR)
UDP-glucose + MMFT-5 <=> UDP + H+ + MMFT-6
  unnamed reaction, rxn58678; dG'0 -1.4 +/- 0.6 kcal/mol (eQuilibrator); MetaCyc RXN-21257
Undecaprenyl diphospho N-acetyl-glucosamine + UDP-D-galacto-1,4-furanose <=> UDP + H+ + beta-D-Galf-(1->3)-alpha-D-GlcNAc-PP-undecaprenol
  unnamed reaction, rxn58680; dG'0 -2.1 +/- 0.5 kcal/mol (eQuilibrator); MetaCyc RXN-21874
O2 + Reduced flavin + a C28-steroid <=> H2O + H+ + Flavin + a (22S)-22-hydroxy C28-steroid
  unnamed reaction, rxn58685; MetaCyc RXN-22825
ACYL-COA + PROT-CYS <=> CoA + S-(long-chain fatty acyl)-L-cysteine residue
  unnamed reaction, rxn58687; MetaCyc RXN-20152
NADP + Dinoprostone <=> NADPH + 2 H+ + prostaglandin K2
  unnamed reaction, rxn58689; MetaCyc RXN-23409
3-deoxy-D-arabino-heptulopyranuronate 7-phosphate => Phosphate + 5-Dehydroquinate
  unnamed reaction, rxn58690; MetaCyc RXN-20674
H2O + 17beta-Hydroxy-5alpha-androst-1-en-3-one + Acceptor <=> Donor-H2 + 17beta-hydroxyandrostan-1,3-dione
  unnamed reaction, rxn58693; MetaCyc RXN-21495; not balanced as written (CPDFORMERROR)
O2 + 2-Oxoglutarate + a 2-methylthiocytosine32 in tRNA <=> CO2 + Succinate + Formaldehyde + 2-Thiocytosine-32-In-tRNAs
  unnamed reaction, rxn58694; MetaCyc RXN-21236
NH3 + 2 L-Glutamate + H+ => H2O + 2 L-Glutamine + Chorismate
  (2-amino-4-deoxy-chorismate-forming), rxn58695; MetaCyc RXN-22440; not balanced as written (MI:C:-10/H:-9/N:-1/O:-5|CI:2)
O2 + Chenodiol + Reduced flavin <=> H2O + H+ + Cholate + Flavin
  unnamed reaction, rxn58697; MetaCyc RXN-21856
Palatinose + Acceptor <=> Donor-H2 + 3'-ketopalatinose
  unnamed reaction, rxn58699; MetaCyc RXN-22808; not balanced as written (CPDFORMERROR)
O2 + 2 H+ + 4,4-dimethyl-14alpha-hydroxymethyl-5alpha-cholesta-8,24-dien-3beta-ol + 2 Reduced-ferredoxins <=> 2 H2O + 4,4-dimethyl-14alpha-formyl-5alpha-cholesta-8,24-dien-3beta-ol + 2 Oxidized-ferredoxins
  unnamed reaction, rxn58700; MetaCyc RXN-20128
H2O + O2 + an N-(1-deoxy-D-fructos-1-yl)amine <=> H2O2 + H+ + Aldehydes + (1-deoxy-D-fructos-1-yl)amine
  unnamed reaction, rxn58701; MetaCyc RXN-22786
H2O + Deoxynucleoside <=> H+ + Thyminose + Purine-Bases
  unnamed reaction, rxn58702; MetaCyc RXN-20658; not balanced as written (CI:1)
H2O + N-demethyllincomycin mercapturate <=> Acetate + N-demethyllincomycin-S-cysteine conjugate
  unnamed reaction, rxn58704; dG'0 -3.2 +/- 0.6 kcal/mol (eQuilibrator); MetaCyc RXN-21217
O2 + 7alpha-Hydroxycholest-4-en-3-one + Reduced flavin <=> H2O + H+ + 7alpha,12alpha-Dihydroxycholest-4-en-3-one + Flavin
  unnamed reaction, rxn58705; MetaCyc 1.14.13.95-RXN
O2 + Campesterol + Reduced flavin <=> 2 H2O + H+ + Brassicasterol + Flavin
  unnamed reaction, rxn58706; MetaCyc RXN-21839
L-1-phosphatidyl-inositols + (4R)-4-hydroxy-N-[(2R)-2-hydroxy-very-long-chain-acyl]-1-O-{[6-O-(alpha-D-mannosyl)-1D-myo-inositol-1-O-yl]hydroxyphosphoryl}sphinganine <=> 1,2-Diacyl-sn-glycerol + (4R)-4-hydroxy-N-[(2R)-2-hydroxy-very-long-chain-acyl]-1-O-[hydroxy(6-O-{6-O-[(1D-myo-inositol-1-O-yl)phosphoryl]-alpha-D-mannosyl}-1D-myo-inositol-1-O-yl)hydroxyphosphoryl]sphinganine
  unnamed reaction, rxn58707; MetaCyc RXN3O-680
a 5'-deoxyribose-5-phosphate-[DNA] <=> H+ + 5-Phospho-terminated-DNAs + 4-hydroxy-2-pentenal-5-phosphate
  unnamed reaction, rxn58708; MetaCyc RXN-21279
CDPglycerol + P. gingivalis Kdo2-lipid A (penta-acylated, bis-phosphorylated) <=> CMP + H+ + P. gingivalis phosphoglycerol-lipid A (penta-acylated)
  unnamed reaction, rxn58709; MetaCyc RXN-22255
H2O + O2 + Skatole => H2O2 + indole-3-carbinol
  unnamed reaction, rxn58710; MetaCyc RXN-21811
L-Valine + D-glucosone => H2O + H+ + 3-methyl-2-[(E)-[(3S,4R,5R)-3,4,5,6-tetrahydroxy-2-oxohexylidene]amino]butanoate
  unnamed reaction, rxn58711; MetaCyc RXN-22789
O2 + (22R,23R)-22,23-Dihydroxycampesterol + Reduced flavin <=> 2 H2O + H+ + Flavin + (22R,23R)-22,23-Dihydroxy-campest-4-en-3-one
  unnamed reaction, rxn58714; MetaCyc RXN-11533
DMAPP + yaequinolone E => PPi + (4E)-2-methyl-6-methylidenenona-2,4-dienyl-quinolinone B
  unnamed reaction, rxn58718; MetaCyc RXN-23356
N-glycolyl-alpha-neuraminate <=> N-glycolyl-beta-neuraminate
  unnamed reaction, rxn58722; dG'0 0.0 +/- 0.0 kcal/mol (eQuilibrator); MetaCyc RXN-22513
H2O + 3-Ketolactose => D-Glucose + 3-dehydro-D-galactopyranose
  unnamed reaction, rxn58724; dG'0 -3.2 +/- 0.4 kcal/mol (eQuilibrator); MetaCyc KETOLACTOSE-RXN
4 ATP + patellamide A precursor peptide (PatE) <=> 4 ADP + 4 Phosphate + 4 H+ + patellamide A precursor peptide containing azoline residues
  unnamed reaction, rxn58725; MetaCyc RXN-21195
O2 + 3-Indoleacetaldoxime + Reduced flavin <=> 2 H2O + H+ + Flavin + 2-hydroxy-2-(1H-indol-3-yl)acetonitrile
  unnamed reaction, rxn58726; MetaCyc RXN-20041
H+ + Glucuronoxylans + a lignin <=> H2O + a lignin--acetylated glucuronoxylan complex
  unnamed reaction, rxn58727; MetaCyc RXN-21819; not balanced as written (MI:C:-157/H:-183/O:-54/R:-2|CI:-3)
(6E)-3,5-dioxo-7-phenylhept-6-enoyl-[styrylpyrone synthase] <=> Polyketide-ACP-Proteins + (E)-4-hydroxy-6-(styryl)pyran-2-one
  unnamed reaction, rxn58728; MetaCyc RXN-20999
O2 + FADH2 + carbofuran phenol => H2O + FAD + 4-hydroxycarbofuran phenol
  unnamed reaction, rxn58731; MetaCyc RXN-22231
2 Methaneselenol + Acceptor <=> dimethyl diselenide + Donor-H2
  unnamed reaction, rxn58733; MetaCyc RXN-11042; not balanced as written (CPDFORMERROR)
2 H2O + gyrophorate => 2 H+ + 3 Orsellinate
  unnamed reaction, rxn58734; MetaCyc RXN-22769
NH3 + Glu-tRNA(Gln) <=> Phosphate + H+ + Charged-GLN-tRNAs
  unnamed reaction, rxn58735; MetaCyc RXN-20083
O2 + Pregnenolone sulfate + Reduced flavin <=> H2O + H+ + Flavin + 17-alpha-hydroxypregnenolone sulfate
  unnamed reaction, rxn58737; MetaCyc RXN-23338
H2O + O2 + an N-(1-deoxy-D-fructos-1-yl)amine <=> H2O2 + D-glucosone + Primary-Amines
  unnamed reaction, rxn58738; MetaCyc RXN-22783
H2O + hydrogen ethanimidoylphosphonate <=> NH3 + H+ + hydrogen acetylphosphonate
  unnamed reaction, rxn58739; MetaCyc RXN-21174
O2 + Reduced flavin + proatranorin IV <=> 2 H2O + H+ + Flavin + atranorin
  unnamed reaction, rxn58740; MetaCyc RXN-22767
Acetyl-CoA + 5 H+ + 6 Malonyl-CoA + Octanoyl-CoA => H2O + 8 CoA + 6 CO2 + 4-O-demethylsphaerophorin
  unnamed reaction, rxn58742; MetaCyc RXN-22747
ATP + Valerate <=> ADP + pentanoyl phosphate
  unnamed reaction, rxn58743; dG'0 5.7 +/- 0.4 kcal/mol (eQuilibrator); MetaCyc RXN-21792
ATP + alpha-Kdo-(2->6)-lipid IVA (Vibrio cholerae serogroup O1 El Tor) <=> ADP + H+ + 4-O-phospho-alpha-Kdo-(2->6)-lipid IVA (Vibrio cholerae serogroup O1 El Tor)
  unnamed reaction, rxn58744; dG'0 -4.9 +/- 0.4 kcal/mol (eQuilibrator); MetaCyc RXN2G6Z-3
NAD + H+ + 2 Fe+2 + 2 Siderophore <=> NADH + 2 Cytochromes-CL-Red
  unnamed reaction, rxn58745; MetaCyc RXN-20768; not balanced as written (CI:-2)
UDP-D-galactopyranose + beta-D-GlcA-(1->3)-2-O-Ac-alpha-D-Gal-(1->3)-alpha-L-Fuc-(1->4)-3-O-Ac-alpha-L-Fuc-(1->3)-alpha-D-Glc-PP-Und <=> UDP + H+ + alpha-D-Gal-(1->4)-beta-D-GlcA-(1->3)-2-O-Ac-alpha-D-Gal-(1->3)-alpha-L-Fuc-(1->4)-3-O-Ac-alpha-L-Fuc-(1->3)-alpha-D-Glc-PP-Und
  unnamed reaction, rxn58747; dG'0 -1.5 +/- 0.5 kcal/mol (eQuilibrator); MetaCyc RXN-22215
H2O + Dimethylglycine + 2 Oxidized-ferredoxins <=> Formaldehyde + 2 H+ + Sarcosine + 2 Reduced-ferredoxins
  unnamed reaction, rxn58748; MetaCyc RXN-22744
H+ + urea-1,3-dicarboxylate => CO2 + Allophanate
  unnamed reaction, rxn58749; MetaCyc RXN-20064
2 O2 + 4 H+ + 4 Reduced-ferredoxins + luteothin <=> 3 H2O + Aureothin + 4 Oxidized-ferredoxins
  unnamed reaction, rxn58750; MetaCyc RXN-20210
S-Adenosyl-L-methionine + Tetrahydropalmatine <=> S-Adenosyl-homocysteine + (S)-N-methyltetrahydropalmatine
  unnamed reaction, rxn58751; MetaCyc RXN-23319
H2O + H+ + Geranyldiphosphate + Selenophosphate + tRNA-Containing-5MeAminoMe-2-ThioU <=> Phosphate + PPi + Mnm5Se2U-containing-tRNAs + (2E)-thiogeraniol
  unnamed reaction, rxn58752; MetaCyc RXN0-2281
H+ + Feruloyl-CoA + (4E)-5-(4-hydroxyphenyl)-3-oxopent-4-enoic acid <=> CoA + CO2 + Demethoxycurcumin
  unnamed reaction, rxn58754; MetaCyc RXN-21158
ETF-Oxidized + a medium-chain 2-methyl fatty acyl-CoA <=> ETF-Reduced + a medium-chain (2E)-2-methyl-2-enoyl-CoA
  unnamed reaction, rxn58757; MetaCyc RXN-21775
UDP-N-acetylglucosamine + {beta-D-Gal-(1->4)-[alpha-L-Fuc-(1->3)]-alpha-D-GlcNAc-(1->2)}2-[alpha-D,D-Hep-(1->3)]3-alpha-D-Glu-(1->3)-[alpha-D-Glu-(1->6)]3-alpha-D,D-Hep-(1->3)-beta-L-Fuc-(1->3)-alpha-D-GlcNAc-diphospho-ditrans,octacis-undecaprenol <=> UDP + H+ + beta-D-GlcNAc-(1->3)-{beta-D-Gal-(1->4)-[alpha-L-Fuc-(1->3)]-alpha-D-GlcNAc-(1->2)}2-[alpha-D,D-Hep-(1->3)]3-alpha-D-Glu-(1->3)-[alpha-D-Glu-(1->6)]3-alpha-D,D-Hep-(1->3)-beta-L-Fuc-(1->3)-alpha-D-GlcNAc-diphospho-ditrans,octacis-undecaprenol
  unnamed reaction, rxn58758; MetaCyc RXN2DNV-32
2 H2O + 2 O2 + L-Tryptophan + H+ => CO2 + NH3 + 2 H2O2 + 3-Indoleglycolaldehyde
  unnamed reaction, rxn58760; MetaCyc TRYPTOPHAN-2-DIOXYGENASE-RXN
NADPH + H+ + Fucosterol => NADP + gamma-Sitosterol
  unnamed reaction, rxn58761; dG'0 -14.7 +/- 0.5 kcal/mol (eQuilibrator); MetaCyc RXN-22196
Glycine + R-3-Hydroxypalmitoyl-ACPs <=> H+ + ACP + N-(3-hydroxyhexadecanoyl)glycine
  unnamed reaction, rxn58763; MetaCyc RXN-19519
H2O + N-acetylglucosaminolactone <=> H+ + N-Acetyl-D-glucosaminate
  unnamed reaction, rxn58764; dG'0 -4.8 +/- 0.6 kcal/mol (eQuilibrator); MetaCyc RXN-22725
2 O2 + 8,11,14-Icosatrienoate + Donor-H2 <=> H2O + Acceptor + prostaglandin H1
  unnamed reaction, rxn58765; MetaCyc RXN-23445; not balanced as written (CPDFORMERROR)
PPi + (L-2,3-diaminopropanoatel)adenylate => ATP + H+ + L-2,3-Diaminopropionate
  unnamed reaction, rxn58767; MetaCyc RXN-23285
O2 + Anandamide => (15S)-hydroperoxyanandamide
  unnamed reaction, rxn58768; MetaCyc RXN-20575
2 O2 + 6-Deoxoteasterone + 2 Reduced flavin <=> 3 H2O + 2 H+ + 2 Flavin + Teasterone
  unnamed reaction, rxn58770; MetaCyc RXN-22829
Propionyl-CoA + Saturated-Fatty-Acyl-CoA <=> CoA + a 2-methyl-3-oxoacyl-CoA
  unnamed reaction, rxn58776; MetaCyc RXN-21757; not balanced as written (MI:C:-2/H:-4)
ADP-D-glycero-D-manno-heptose + beta-L-Fuc-(1->3)-alpha-D-GlcNAc-PP-Und <=> ADP + H+ + alpha-D,D-Hep-(1->3)-beta-L-Fuc-(1->3)-alpha-D-GlcNAc-diphospho-ditrans,octacis-undecaprenol
  unnamed reaction, rxn58777; MetaCyc RXN2DNV-18
an NDP-D-ribose + beta-D-GlcA-(1->4)-alpha-D-Gal-(1->6)-alpha-D-Man-(1->2)-alpha-D-Man-(1->3)-alpha-D-GalNAc-PP-Und <=> Nucleoside-Diphosphates + beta-D-Ribf-(1->4)-beta-D-GlcA-(1->4)-alpha-D-Gal-(1->6)-alpha-D-Man-(1->2)-alpha-D-Man-(1->3)-alpha-D-GalNAc-PP-Und
  unnamed reaction, rxn58778; MetaCyc RXN-22173
CO2 + 8-Amino-7-oxononanoate + Protein-L-lysine <=> 2 H+ + CPD-8649 + (7R,8S)-8-amino-7-(carboxyamino)nonanoate
  unnamed reaction, rxn58779; MetaCyc RXN-21306
O2 + Dimethylglycine + THF-GLU-N <=> H2O2 + Sarcosine
  unnamed reaction, rxn58780; MetaCyc RXN-22706; not balanced as written (MI:C:-20/H:-21/N:-7/O:-5/R:-1|CI:1)
Fe+3 + diglucosyl-enterobactin <=> 6 H+ + Fe(III)-di(C-5-deoxy-beta-D-glucosyl)-enterobactin
  unnamed reaction, rxn58782; MetaCyc RXN-20020
Puerarin + 3-dehydro-alpha-D-glucose <=> D-Glucose + 3''-dehydropuerarin
  unnamed reaction, rxn58784; dG'0 -0.2 +/- 0.3 kcal/mol (eQuilibrator); MetaCyc RXN-23265
H2O + N-Acylphosphatidylethanolamines <=> Fatty-Acids + an N-acyl-1-lysophosphatidylethanolamine
  unnamed reaction, rxn58785; MetaCyc RXN-20559
4 NADPH + 9 H+ + Malonyl-CoA + 4-nitrobenzoyl-CoA => 3 H2O + 4 NADP + 6 CoA + 5 CO2 + demethylluteothin
  unnamed reaction, rxn58786; MetaCyc RXN-20241; not balanced as written (MI:C:100/H:140/N:28/O:76/P:12/S:4|CI:-20)
NADPH + H+ + 24-Methylenecholesterol => NADP + (24S)-methylcholest-5-en-3beta-ol
  unnamed reaction, rxn58787; dG'0 -15.4 +/- 0.4 kcal/mol (eQuilibrator); MetaCyc RXN-22207
3 O2 + 5 H+ + 6 Reduced-ferredoxins + 14-alpha-methylsteroids <=> 4 H2O + Formate + 6 Oxidized-ferredoxins + Delta-14-steroids
  unnamed reaction, rxn58790; MetaCyc RXN-20136
platensicyl-CoA + 3-amino-2,4-dihydroxybenzoylsulfanide <=> CoA + thioplatensimycin
  unnamed reaction, rxn58792; MetaCyc RXN-21739
CMP-KDO + alpha-Kdo-(2->6)-lipid IVA (Brucella) => CMP + H+ + alpha-Kdo-(2->4)-alpha-Kdo-(2->6)-lipid IVA (Brucella)
  unnamed reaction, rxn58793; MetaCyc RXN2B4Q-55
3 O2 + 3 2-Oxoglutarate + Rubisco-trimethylated-lysine <=> 3 CO2 + 3 Succinate + 3 Formaldehyde + BCCP-monomers
  unnamed reaction, rxn58796; MetaCyc RXN-20594
2 alpha-D-Gal-(1->6)-alpha-D-Glu-(1->4)-alpha-L-Rha-(1->3)-alpha-D-Gal-PP-Und <=> H+ + Bactoprenyl diphosphate + Porphyromonas gingivalis W50 O antigen
  unnamed reaction, rxn58797; MetaCyc RXN-22153; not balanced as written (MI:C:24/H:39/O:19/R:1)
10 GDP-mannose + Man-16-Man8GlcNAc2-proteins <=> 10 GDP + 10 H+
  unnamed reaction, rxn58800; MetaCyc RXN-22687; not balanced as written (MI:C:-134/H:-223/N:-4/O:-107/R:-2|CI:-1)
dTDP-sibirosamine + sibiromycin aglycon => H+ + dTDP + sibiromycin
  unnamed reaction, rxn58803; dG'0 -21.8 +/- 0.7 kcal/mol (eQuilibrator); MetaCyc RXN-23241
H2O + L-1-PHOSPHATIDYL-SERINE <=> Fatty-Acids + a 2-acyl-sn-glycero-3-phospho-L-serine
  unnamed reaction, rxn58804; MetaCyc RXN-20542
H2O + O2 + Indoleacetate => H2O2 + indole-3-glycolate
  unnamed reaction, rxn58805; MetaCyc RXN-5421
Acceptor + a (2R,3S)-leucocyanidin <=> H+ + Taxifolin + Donor-H2
  unnamed reaction, rxn58807; MetaCyc RXN-21599; not balanced as written (CPDFORMERROR)
3 O2 + 3-Methylbutyraldehyde oxime + 3 Reduced flavin <=> 5 H2O + 3 H+ + 3 Flavin + 4-hydroxy-3-(hydroxymethyl)-2-butenenitrile
  unnamed reaction, rxn58808; MetaCyc RXN-20911
2 O2 + 2 2-Oxoglutarate + 4'-methoxycyclopeptin => H2O + 2 CO2 + 2 Succinate + (-)-4'-methoxycyclopenin
  unnamed reaction, rxn58809; MetaCyc RXN-23371
H2O + O2 + N-(1-deoxy-D-fructos-1-yl)-L-glutamine => H2O2 + L-Glutamine + D-glucosone
  unnamed reaction, rxn58810; MetaCyc RXN-22793
dTDP-rhamnose + alpha-D-Glcl-(1->4)-beta-D-Gal-(1->3)-alpha-D-GalNAc-diphospho-ditrans,octacis-undecaprenol <=> H+ + dTDP + alpha-L-Rha-(1->4)-alpha-D-Glc-(1->4)-beta-D-Gal-(1->3)-GalNAc-PP-Und
  unnamed reaction, rxn58811; dG'0 -4.0 +/- 0.7 kcal/mol (eQuilibrator); MetaCyc RXN-22131
GSH + Fumarate <=> S-(2-succinyl)-glutathione
  unnamed reaction, rxn58812; dG'0 -6.9 +/- 0.8 kcal/mol (eQuilibrator); MetaCyc RXN-22643
NADP + (16R,19E)-isositsirikine <=> NADPH + H+ + Geissoschizine
  unnamed reaction, rxn58813; MetaCyc RXN-19981
H+ + Benzoate => CO2 + Benzene
  unnamed reaction, rxn58815; MetaCyc RXN-23214
CTP + H+ + a 1-acyl-2-(5Z,8Z,11Z,14Z)-eicosatetraenoyl-sn-glycero-3-phosphate <=> PPi + a CDP-1-acyl-2-arachidonoyl-glycerol
  unnamed reaction, rxn58816; MetaCyc RXN-20524
5 O2 + 11 H+ + 34alpha-deoxy-rifamycin W + 10 Reduced-ferredoxins <=> 7 H2O + CO2 + Demethyl-desacetyl-rifamycin S + 10 Oxidized-ferredoxins
  unnamed reaction, rxn58818; MetaCyc RXN-20302
2 O2 + 4 H+ + 4 Reduced-ferredoxins + deoxyspectinabilin <=> 3 H2O + 4 Oxidized-ferredoxins + spectinabilin
  unnamed reaction, rxn58819; MetaCyc RXN-20238
(4S,8R)-2,20-dihydroxy-7,9,13-trioxapentacyclo[10.9.0.03,10.04,8.015,20]henicosa-1,3(10),5,11,15,17-hexaene-14,19,21-trione => CO2 + 6-Demethylsterigmatocystin
  unnamed reaction, rxn58820; MetaCyc RXN-21575
2 H2O + Protein N6,N6-dimethyl-L-lysine + 2 Acceptor <=> 2 Formaldehyde + BCCP-monomers + 2 Donor-H2
  unnamed reaction, rxn58823; MetaCyc RXN-20644; not balanced as written (CPDFORMERROR)
NAD + 3-hydroxypropane-1-sulfonate <=> NADH + H+ + 3-sulfopropaldehyde
  unnamed reaction, rxn58826; dG'0 6.9 +/- 0.3 kcal/mol (eQuilibrator); MetaCyc RXN-22110
HYXN + Deoxyguanosine <=> Guanine + Deoxyinosine
  unnamed reaction, rxn58827; dG'0 0.6 +/- 1.9 kcal/mol (dGPredictor); MetaCyc RXN-22627
(2S)-3-[(2S)-3,5-dioxo-4-[(2E,4R,6R,8E,10E,12E)-4,6,12-trimethyltetradeca-2,8,10,12-tetraenoyl]pyrrolidin-2-yl]-2-hydroxy-2-methylpropanoate => sch210971
  unnamed reaction, rxn58828; MetaCyc RXN-16961
ATP + CoA + Long-Chain-Fatty-Acids <=> PPi + AMP + Saturated-Fatty-Acyl-CoA
  unnamed reaction, rxn58830; MetaCyc RXN-19960; not balanced as written (MI:C:-9/H:-18)
2 GSH + Protein-Ox-Disulfides <=> Protein-Red-Disulfides
  unnamed reaction, rxn58831; MetaCyc PRODISULFREDUCT-RXN; not balanced as written (MI:C:-20/H:-30/N:-6/O:-12/S:-2|CI:2)
NADP + D-Erythritol 4-phosphate <=> NADPH + H+ + D-Erythrose4-phosphate
  unnamed reaction, rxn58832; dG'0 7.5 +/- 0.6 kcal/mol (eQuilibrator); MetaCyc RXN-23188
ATP + CoA + Medium-chain-fatty-acids <=> PPi + AMP + Acyl-CoA
  unnamed reaction, rxn58834; MetaCyc RXN-19957; not balanced as written (MI:C:-5/H:-10)
Acetyl-CoA + a mannosylerythritol lipid D <=> CoA + a mannosylerythritol lipid C
  unnamed reaction, rxn58837; MetaCyc RXN-23185
NADP + DIHYDRO-SPHINGOSINE <=> NADPH + H+ + a 3-dehydrosphinganine
  unnamed reaction, rxn58838; MetaCyc RXN-20505
ATP + L-Tryptophan + Anthranilate => H2O + PPi + AMP + (R)-benzodiazepine dione
  unnamed reaction, rxn58839; MetaCyc RXN-15667
a D-valyl-[valyl-carrier protein] + an L-valyl-[valyl-carrier protein] + a (2R)-2-hydroxy-3-methylbutanoyl-[3-methyl-2-oxobutanoyl-carrier protein] + an S-lactoyl-[pyruvoyl-carrier protein] <=> 2 H+ + a holo-[3-methyl-2-oxobutanoyl-carrier protein] + a holo-[pyruvoyl-carrier protein] + a holo-[valyl-carrier protein] + D-Hiv-D-Val-L-Lac-L-Val-[valyl-carrier protein]
  unnamed reaction, rxn58841; MetaCyc RXN-22841
O2 + H+ + Donor-H2 + roxarsone (III) <=> Arsenite + Acceptor + 4-hydroxy-3-nitrocyclohexa-2,5-dien-1-one
  unnamed reaction, rxn58842; MetaCyc RXN-21021; not balanced as written (CPDFORMERROR)
2-phenylethanol + 2 Cytochromes-C-Oxidized <=> 2 H+ + alpha-Tolualdehyde + 2 Cytochromes-C-Reduced
  unnamed reaction, rxn58844; MetaCyc RXN-21540
H2O + DMAPP + yaequinolone E => PPi + (2E)-4,8-dimethyl-4-hydroxynona-2,7-dienyl-quinolinone B
  unnamed reaction, rxn58845; MetaCyc RXN-23344
3 O2 + 3 Reduced flavin + N-geranyl-L-glutamate <=> 4 H2O + 4 H+ + 3 Flavin + N-(7'-carboxy-7'-demethylgeranyl)-L-glutamate
  unnamed reaction, rxn58846; MetaCyc RXN-20870
S-Adenosyl-L-methionine + a [phospholipid] cis-olefinic fatty acid <=> S-Adenosyl-homocysteine + H+ + Phospholipid-Cyclopropane-Fatty-Acids
  unnamed reaction, rxn58847; MetaCyc 2.1.1.79-RXN
2 O2 + H+ + 2 Cl- + 2 FADH2 + 2-(4,5-dichloro-1H-pyrrole-2-carbonyl)phenol => 4 H2O + 2 FAD + pyrrolomycin C
  unnamed reaction, rxn58848; MetaCyc RXN-22086
S-Adenosyl-L-methionine + leporin B <=> S-Adenosyl-homocysteine + leporin A
  unnamed reaction, rxn58852; MetaCyc RXN-23168
3-aci-Nitropropanoate <=> 3-Nitropropanoate
  unnamed reaction, rxn58854; MetaCyc RXN-20989
a [2-Cys peroxiredoxin] with a disulfide bond + a reduced [peroxiredoxin disulfide reductase] <=> an oxidized [peroxiredoxin disulfide reductase] + a [2-Cys peroxiredoxin] with reduced L-cysteine residues
  unnamed reaction, rxn58855; MetaCyc RXN-20692
Porphobilinogen + a [hydroxymethylbilane synthase] ES2 intermediate <=> NH3 + a [hydroxymethylbilane synthase] ES3 intermediate
  unnamed reaction, rxn58856; MetaCyc RXN-21523
3 O2 + 5 H+ + Lanosterol + 6 Reduced-ferredoxins <=> 4 H2O + Formate + 4,4-Dimethyl-5alpha-cholesta-8,14,24-trien-3beta-ol + 6 Oxidized-ferredoxins
  unnamed reaction, rxn58859; MetaCyc RXN-20130
2 GTP + 3 H+ + Molybdopterin + Molybdoenzyme molybdenum cofactor <=> H2O + 2 PPi + Mo(Dtpp-mGDP)2
  unnamed reaction, rxn58860; MetaCyc RXN-21601
Undecaprenyl diphospho N-acetyl-glucosamine + UDP-N-acetyl-beta-L-fucosamine <=> UDP + H+ + alpha-L-FucNAc-(1->3)-alpha-D-GlcNAc-PP-Und
  unnamed reaction, rxn58862; dG'0 -2.1 +/- 0.5 kcal/mol (eQuilibrator); MetaCyc RXN-22070
H2O + GlcNAc-(1->4)-MurNAc(oyl-L-Ala-gamma-D-iGln-L-Lys-D-Ala)-diphosphoundecaprenol <=> D-Alanine + Und-PP-[beta-D-GlcNAc-(1->4)]-MurNAc-L-Ala-gamma-D-iGln-L-Lys
  unnamed reaction, rxn58864; dG'0 -2.1 +/- 0.7 kcal/mol (eQuilibrator); MetaCyc RXN-22583
UDP-2,3-diacetamido-2,3-dideoxy-alpha-D-glucuronate + N-acetyl-alpha-D-glucosaminyl-(C55 omega-saturated dolichyl phosphate) <=> UDP + H+ + CPD-18232
  unnamed reaction, rxn58865; dG'0 -1.7 +/- 0.5 kcal/mol (eQuilibrator); MetaCyc RXN-16903
2 H+ + 2 Malonyl-CoA + Cinnamoyl-CoA => 3 CoA + 2 CO2 + (E)-4-hydroxy-6-(styryl)pyran-2-one
  unnamed reaction, rxn58867; MetaCyc RXN-20964
galacamine <=> talamine
  unnamed reaction, rxn58868; dG'0 0.0 +/- 0.0 kcal/mol (eQuilibrator); MetaCyc RXN-23146